indolepyruvate decarboxylase
Rhea reaction RHEA:18017

Enzyme classification: EC 4.1.1.74, indolepyruvate decarboxylase
Equation: indole-3-pyruvate + H(+) = indole-3-acetaldehyde + CO2
Left side:
- indole-3-pyruvate [3-(indol-3-yl)pyruvate]: CHEBI:17640; formula C11H8NO3, charge -1; SMILES O=C([O-])C(=O)Cc1c[nH]c2ccccc12
- H(+) [hydron]: CHEBI:15378; formula H, charge 1; SMILES [H+]
Right side:
- indole-3-acetaldehyde [indol-3-ylacetaldehyde]: CHEBI:18086; formula C10H9NO, charge 0; SMILES O=CCc1c[nH]c2ccccc12
- CO2 [carbon dioxide]: CHEBI:16526; formula CO2, charge 0; SMILES O=C=O
Reaction SMILES (left to right): O=C([O-])C(=O)CC1=CNC2=C1C=CC=C2.[H+]>>[H]C(=O)CC1=CNC2=C1C=CC=C2.O=C=O
Status: approved, chemically balanced.
Gene Ontology function: GO:0047434 indolepyruvate decarboxylase activity
Cross-references: MetaCyc 4.1.1.74-RXN; KEGG R01974
Specific form of: a 2-oxocarboxylate + H(+) = an aldehyde + CO2 (RHEA:11628)

Enzymes curated in Swiss-Prot (6 proteins, 3 organisms):
- Saccharomyces cerevisiae (strain ATCC 204508 / S288c) (Baker's yeast): PDC1, Pyruvate decarboxylase isozyme 1 (P06169; experimental; PMID:12499363); PDC5, Pyruvate decarboxylase isozyme 2 (P16467; experimental; PMID:12499363); PDC6, Pyruvate decarboxylase isozyme 3 (P26263; experimental; PMID:12499363); ARO10, Transaminated amino acid decarboxylase (Q06408; experimental; PMID:12499363, PMID:21501384)
- Azospirillum brasilense: ipdC, Indole-3-pyruvate decarboxylase (P51852)
- Enterobacter cloacae: ipdC, Indole-3-pyruvate decarboxylase (P23234)

Literature: PMID:21501384, PMID:4687392, PMID:12499363, PMID:7766676
